Organism: Bos taurus
Source: CORUM 5.0

Subunits:
- SNAP25
- STX1A
- VAMP2

Complex: SNARE complex (SNAP25, STX1A, VAMP2)